microRNA: hsa-miR-101-3p
Species: Rattus norvegicus
Database: miRTarBase
Content: experimentally tested microRNA to target interactions; genes are those of the organism named

Repressed targets with strong evidence (1):
- Nfe2l2 (NFE2 like bZIP transcription factor 2): Luciferase reporter assay, Western blotting, Microarray, Immunohistochemistry (IHC), Immunofluorescence; PMID 31692452
